A drug

[Properties]
  Formula: C16H18FN3O3
  Exact mass: 319.1332
  Mol weight: 319.33

[Efficacy]
  Antibacterial, Nucleic acid biosynthesis inhibitor

[Targets]
  DNA gyrase

[Metabolism]
  Enzyme: CYP1A2

[Interactions]
  CYP inhibition: CYP3A, CYP1A2

[Class]
  Antibacterial
  DG01550  Quinolone
  DG01549  Fluoroquinolone
  Metabolizing enzyme substrate
  DG01892  CYP1A2 substrate
  Metabolizing enzyme inhibitor
  DG01634  CYP1A2 inhibitor
  DG02852  CYP3A/CYP3A4 inhibitor

The drug described above: Norfloxacin (JP19/USP/INN)
KEGG drug D00210
Also called: Noroxin (TN)

[Classification]
  Anatomical Therapeutic Chemical (ATC) classification > J ANTIINFECTIVES FOR SYSTEMIC USE > J01 ANTIBACTERIALS FOR SYSTEMIC USE > J01M QUINOLONE ANTIBACTERIALS > J01MA Fluoroquinolones > J01MA06 Norfloxacin
  Anatomical Therapeutic Chemical (ATC) classification > S SENSORY ORGANS > S01 OPHTHALMOLOGICALS > S01A ANTIINFECTIVES > S01AE Fluoroquinolones > S01AE02 Norfloxacin
  Therapeutic category of drugs in Japan > 1  Agents affecting nervous system and sensory organs > 13  Agents affecting sensory organs > 131  Ophthalmic agents > 1319  Others
  Therapeutic category of drugs in Japan > 6  Agents against pathologic organisms and parasites > 62  Chemotherapeutics > 624  Synthetic antibacterials > 6241  Pyridonecarboxylic acids
  Drug groups > Antibacterial > DG01550  Quinolone > DG01549  Fluoroquinolone > DG00620  Norfloxacin
  Drug groups > Metabolizing enzyme substrate > DG01892  CYP1A2 substrate > DG00620  Norfloxacin
  Drug groups > Metabolizing enzyme inhibitor > DG01634  CYP1A2 inhibitor > DG00620  Norfloxacin
  Drug groups > Metabolizing enzyme inhibitor > DG02852  CYP3A/CYP3A4 inhibitor > DG00620  Norfloxacin
  Drug classes > Antibacterial > DG01549  Fluoroquinolone
  Antimicrobials > Antibacterials > Nucleic acid synthesis inhibitor > Fluoroquinolone
  Drugs listed in the Japanese Pharmacopoeia > Chemicals
  Drug metabolizing enzymes and transporters [br08309.html] > Drug metabolizing enzymes

[Comment]
  Same as: C06687
  Therapeutic category: 1319 6241
  ATC code: J01MA06 S01AE02
  Chemical structure group: DG00620
  Product (DG00620): D00210<JP>

[Cross-references]
  CAS: 70458-96-7
  PubChem: 7847277
  ChEBI: 100246
  LigandBox: D00210
  NIKKAJI: J1.144D
